Phospholipids
Bos taurus, Comparative Toxicogenomics Database, MeSH D010743

Effects on cell and tissue processes:
- [Vitamin B 12 affects phospholipid metabolic process] which results in increased abundance of Phospholipids, in Liver (PMID 17582128)
